Regulon: leuO regulon
Species: Escherichia coli str. K-12 substr. MG1655
Database: Abasy Atlas
Regulator gene: b0076, DNA-binding transcriptional dual regulator LeuO

Activated targets (17):
- casE (b2756), crRNA endonuclease: strong evidence
- casD (b2757), Cascade subunit D: strong evidence
- leuD (b0071), LeuD: strong evidence
- bglJ (b4366), BglJ DNA-binding transcriptional regulator: strong evidence
- casA (b2760), Cascade subunit A: strong evidence
- leuC (b0072), LeuC: strong evidence
- casC (b2758), Cascade subunit C: strong evidence
- casB (b2759), Cascade subunit B: strong evidence
- leuL (b0075), leu operon leader peptide: strong evidence
- bglB (b3721), 6-phospho-β-glucosidase B; cryptic: strong evidence
- bglG (b3723), BglG transcriptional antiterminator (monomer): strong evidence
- bglF (b3722), BglF: strong evidence
- cas1 (b2755), multifunctional nuclease: strong evidence
- yjjQ (b4365), predicted DNA-binding transcriptional regulator: strong evidence
- cas2 (b2754), predicted endoribonuclease: strong evidence
- leuB (b0073), LeuB: strong evidence
- leuA (b0074), 2-isopropylmalate synthase: strong evidence

Repressed targets (2):
- b1954, ncRNA: strong evidence
- cadC (b4133), CadC DNA-binding transcriptional activator: strong evidence

Targets with both effects (1):
- leuO (b0076), LeuO DNA-binding transcriptional dual regulator: strong evidence
